Pathway figure: Mechanisms involved in the modulation of inflammation by miRNA derived EVs
Paper: MicroRNA in extracellular vesicles regulates inflammation through macrophages under hypoxia. Ye Li, et al. Cell Death Discov. 2021;7:285. PMC8505641, F4
Automatic matches of the figure's words to Homo sapiens gene names (unchecked): PTEN, SRC, NLRP3, STAT3, IRAK1, IRAK4, MYD88, CD4, PDCD4
Automatic matches of the figure's words to Mus musculus gene names (unchecked): Pten, Src, Nlrp3, Stat3, Irak1, Irak4, Myd88, Cd4, Pdcd4, Tlr4

Caption: In response to hypoxia, cells release extracellular vesicles (EVs) containing miRNAs, which regulate inflammatory signals. These signals can be detected by specific recognition receptors, thus altering the state of inflammation by affecting the associated signaling pathways and their downstream immune cell activation. MiR-223 can inhibit classical pro-inflammatory pathways through NF-κB and STAT3 pathway and enhances anti-inflammatory responses. It can suppress inflammation via inhibition of NLRP3 inflammasome activation. Under hypoxia conditions, the expression of miR-223 was downregulated and the anti-inflammatory effect was weakened. miR-23a-enriched exosomes mediated via HIF-1α that activate proinflammatory macrophages by inhibiting A20 target to NF-κB. It also can suppress reactive oxidative stress (ROS) and curbs necrosis by targeting peptidylprolyl isomerase F (PPIF). MiR-23a is essential for the proliferation of effector CD4+T cells and prevent tissue necrosis caused by ROS. MiR-21 plays an anti-inflammatory effect by inhibiting NF-κB and PDCD4/caspase-3 pathway. Conversely, miR-21 also participates in the positive feedback loop of inflammation through the inflammatory signals of NF-κB and STAT3 factor in tumor cells.
